SeG-mediated salt tolerance in soybean
Selenium nanoparticles and glutathione synergistically enhance salt tolerance in soybean via the jasmonic acid pathway and arbutin-regulated rhizosphere microbiota. Yanxi Chen, et al. aBIOTECH. 2026 Jun;7(2). PMC12973407, F9

Schematic model of SeG-mediated salt tolerance in soybean. SeG alleviates oxidative damage by enhancing antioxidant enzyme activities and the ASA-GSH cycle, reducing ROS and lipid peroxidation. It also triggers metabolic reprogramming, activating α-linolenic acid pathway, upregulating key genes (e.g., LOX, OPC1), and promoting JA accumulation. These shifts modify root exudates, particularly enriching Arb, which acts as a signaling molecule to recruit a Syncom (Bacillus RSB1, Streptomyces RSS, Penicillium RSP, Aspergillus RSA). The Syncom likely promotes plant growth and salt tolerance via cooperative colonization, quorum sensing, nutrient uptake, osmotic regulation, and other beneficial physiological effects
